RHEA:36631: D-ribulose 1,5-bisphosphate + O2 = 2-phosphoglycolate + (2R)-3-phosphoglycerate + 2 H(+) (part 1 of 3)

Left side:
- D-ribulose 1,5-bisphosphate [D-ribulose 1,5-bisphosphate(4−)]: CHEBI:57870; formula C5H8O11P2, charge -4; SMILES O=C(COP(=O)([O-])[O-])[C@H](O)[C@H](O)COP(=O)([O-])[O-]
- O2 [dioxygen]: CHEBI:15379; formula O2, charge 0; SMILES O=O
Right side:
- 2-phosphoglycolate [2-phosphonatoglycolate(3−)]: CHEBI:58033; formula C2H2O6P, charge -3; SMILES O=C([O-])COP(=O)([O-])[O-]
- (2R)-3-phosphoglycerate [3-phosphonato-D-glycerate(3−)]: CHEBI:58272; formula C3H4O7P, charge -3; SMILES O=C([O-])[C@H](O)COP(=O)([O-])[O-]
- 2 x H(+) [hydron]: CHEBI:15378; formula H, charge 1; SMILES [H+]
Reaction SMILES (left to right): O=C(COP(=O)([O-])[O-])[C@H](O)[C@H](O)COP(=O)([O-])[O-].O=O>>O=C([O-])COP(=O)([O-])[O-].O=C([O-])[C@H](O)COP(=O)([O-])[O-].[H+].[H+]
Status: approved, chemically balanced.
Cross-references: MetaCyc RXN-961; KEGG R03140

Enzymes curated in Swiss-Prot (697 proteins, 666 organisms):
- Archaeoglobus fulgidus (strain ATCC 49558 / DSM 4304 / JCM 9628 / NBRC 100126 / VC-16): rbcL, Ribulose bisphosphate carboxylase (O28635; experimental; PMID:12730164)
- Bradyrhizobium diazoefficiens (strain JCM 10833 / BCRC 13528 / IAM 13628 / NBRC 14792 / USDA 110): cbbL, Ribulose bisphosphate carboxylase large chain (Q9ZI34; experimental; PMID:9882445)
- Cereibacter sphaeroides (Rhodobacter sphaeroides): cbbL, Ribulose bisphosphate carboxylase large chain (P27997; experimental; PMID:9882445); cbbM, Ribulose bisphosphate carboxylase (P29278; by sequence model)
- Halothiobacillus neapolitanus (strain ATCC 23641 / DSM 15147 / CIP 104769 / NCIMB 8539 / c2) (Thiobacillus neapolitanus): cbbL, Ribulose bisphosphate carboxylase large chain (O85040; experimental); cbbM, Ribulose bisphosphate carboxylase (Q9ZHZ4; by sequence model)
- Hydrogenovibrio marinus: cbbL1, Ribulose bisphosphate carboxylase large chain 1 (Q59458; experimental); cbbL2, Ribulose bisphosphate carboxylase large chain 2 (Q59460; experimental); cbbM, Ribulose bisphosphate carboxylase (Q59462; experimental)
- Methanocaldococcus jannaschii (strain ATCC 43067 / DSM 2661 / JAL-1 / JCM 10045 / NBRC 100440) (Methanococcus jannaschii): rbcL, Ribulose bisphosphate carboxylase (Q58632; experimental; PMID:10049390)
- Methanosarcina acetivorans (strain ATCC 35395 / DSM 2834 / JCM 12185 / C2A): rbcL, Ribulose bisphosphate carboxylase (Q8THG2; experimental; PMID:12730164)
- Synechococcus sp. (strain ATCC 27144 / PCC 6301 / SAUG 1402/1) (Anacystis nidulans): cbbL, Ribulose bisphosphate carboxylase large chain (P00880; experimental; PMID:9882445)
- Thermococcus kodakarensis (strain ATCC BAA-918 / JCM 12380 / KOD1) (Pyrococcus kodakaraensis (strain KOD1)): rbcL, Ribulose bisphosphate carboxylase (O93627; experimental; PMID:9988755)
- Xanthobacter flavus: cbbL, Ribulose bisphosphate carboxylase large chain (P23011; experimental; PMID:9882445)
- Abies firma (Momi fir): rbcL, Ribulose bisphosphate carboxylase large chain (O78258; by sequence model)
- Abies homolepis (Nikko fir): rbcL, Ribulose bisphosphate carboxylase large chain (O78259; by sequence model)
- Abies magnifica (California red fir) (Abies amabilis var. magnifica): rbcL, Ribulose bisphosphate carboxylase large chain (P24671; by sequence model)
- Abies mariesii (Marie's fir): rbcL, Ribulose bisphosphate carboxylase large chain (O78261; by sequence model)
- Abies sachalinensis (Sakhalin fir) (Abies veitchii var. sachalinensis): rbcL, Ribulose bisphosphate carboxylase large chain (O78262; by sequence model)
- Abies veitchii (Veitch fir): rbcL, Ribulose bisphosphate carboxylase large chain (O78260; by sequence model)
- Acaryochloris marina (strain MBIC 11017): cbbL, Ribulose bisphosphate carboxylase large chain (B0CCC1; by sequence model)
- Acer saccharum (Sugar maple): rbcL, Ribulose bisphosphate carboxylase large chain (P28376; by sequence model)
- Acidiphilium cryptum (strain JF-5): cbbL, Ribulose bisphosphate carboxylase large chain (A5FWR1; by sequence model)
- Acidithiobacillus ferrooxidans (Thiobacillus ferrooxidans): cbbL1, Ribulose bisphosphate carboxylase large chain 1 (P0C916; by sequence model); cbbL2, Ribulose bisphosphate carboxylase large chain 2 (P0C917; by sequence model)
- Acidithiobacillus ferrooxidans (strain ATCC 23270 / DSM 14882 / CIP 104768 / NCIMB 8455) (Ferrobacillus ferrooxidans (strain ATCC 23270)): cbbL2, Ribulose bisphosphate carboxylase large chain 2 (B7JA24; by sequence model); cbbL1, Ribulose bisphosphate carboxylase large chain 1 (B7JB30; by sequence model)
- Acorus calamus (Sweet flag): rbcL, Ribulose bisphosphate carboxylase large chain (Q3V526; by sequence model)
- Acorus calamus var. americanus (American sweet flag) (Acorus americanus): rbcL, Ribulose bisphosphate carboxylase large chain (A9LYA9; by sequence model)
- Acrostichum aureum (Golden leather fern): rbcL, Ribulose bisphosphate carboxylase large chain (P43222; by sequence model)
- Actinidia chinensis (Kiwi) (Yangtao): rbcL, Ribulose bisphosphate carboxylase large chain (P28377; by sequence model)
- Adenium obesum (Desert rose) (Nerium obesum): rbcL, Ribulose bisphosphate carboxylase large chain (O99000; by sequence model)
- Adiantum capillus-veneris (Maidenhair fern): rbcL, Ribulose bisphosphate carboxylase large chain (P36476; by sequence model)
- Adiantum pedatum (Northern maidenhair fern): rbcL, Ribulose bisphosphate carboxylase large chain (P43223)
- Adoxa moschatellina (Moschatel): rbcL, Ribulose bisphosphate carboxylase large chain (P28378; by sequence model)
- Aegilops crassa (Persian goatgrass) (Triticum crassum): rbcL, Ribulose bisphosphate carboxylase large chain (P25413)
- Aegilops tauschii (Tausch's goatgrass) (Aegilops squarrosa): rbcL, Ribulose bisphosphate carboxylase large chain (P25414)
- Aesculus pavia (Red buckeye): rbcL, Ribulose bisphosphate carboxylase large chain (Q31827; by sequence model)
- Aethionema cordifolium (Lebanon stonecress): rbcL, Ribulose bisphosphate carboxylase large chain (A4QJC3; by sequence model)
- Aethionema grandiflorum (Persian stone-cress): rbcL, Ribulose bisphosphate carboxylase large chain (A4QJK7; by sequence model)
- Afipia carboxidovorans (strain ATCC 49405 / DSM 1227 / KCTC 32145 / OM5) (Oligotropha carboxidovorans): cbbL, Ribulose bisphosphate carboxylase large chain (Q6LBA6; by sequence model)
- Afrocarpus gracilior (African fern pine) (Podocarpus gracilior): rbcL, Ribulose bisphosphate carboxylase large chain (P24680; by sequence model)
- Agrostis stolonifera (Creeping bentgrass): rbcL, Ribulose bisphosphate carboxylase large chain (A1EA16; by sequence model)
- Ailanthus altissima (Tree-of-heaven) (Toxicodendron altissimum): rbcL, Ribulose bisphosphate carboxylase large chain (Q07209; by sequence model)
- Ajuga chamaepitys (Yellow bugle) (Teucrium chamaepitys): rbcL, Ribulose bisphosphate carboxylase large chain (Q31655; by sequence model)
- Akania bidwillii (Turnipwood) (Akania lucens): rbcL, Ribulose bisphosphate carboxylase large chain (Q07281; by sequence model)
- Albidiferax ferrireducens (strain ATCC BAA-621 / DSM 15236 / T118) (Rhodoferax ferrireducens): cbbM, Ribulose bisphosphate carboxylase (Q21YM9; by sequence model)
- Alisma plantago-aquatica (Common water-plantain): rbcL, Ribulose bisphosphate carboxylase large chain (P34767)
- Alkalilimnicola ehrlichii (strain ATCC BAA-1101 / DSM 17681 / MLHE-1): cbbL, Ribulose bisphosphate carboxylase large chain (Q0A4R1; by sequence model)
- Allochromatium vinosum (strain ATCC 17899 / DSM 180 / NBRC 103801 / NCIMB 10441 / D) (Chromatium vinosum): cbbL1, Ribulose bisphosphate carboxylase large chain 1 (P22849; by sequence model); cbbL2, Ribulose bisphosphate carboxylase large chain 2 (P22859; by sequence model)
- Alluaudia procera (Madagascan ocotillo) (Didierea procera): rbcL, Ribulose bisphosphate carboxylase large chain (P25826; by sequence model)
- Alnus incana (White alder): rbcL, Ribulose bisphosphate carboxylase large chain (Q06021; by sequence model)
- Alvinoconcha hessleri symbiotic bacterium: cbbL, Ribulose bisphosphate carboxylase large chain (P24672; by sequence model)
- Amaranthus hypochondriacus (Prince-of-Wales feather) (Amaranthus hybridus var. hypochondriacus): rbcL, Ribulose bisphosphate carboxylase large chain (P16306; by sequence model)
- Amaranthus tricolor (Joseph's coat) (Amaranthus gangeticus): rbcL, Ribulose bisphosphate carboxylase large chain (P48682; by sequence model)
- Amborella trichopoda: rbcL, Ribulose bisphosphate carboxylase large chain (Q70XZ5; by sequence model)
- Amorphophallus titanum (Titan arum) (Conophallus titanum): rbcL, Ribulose bisphosphate carboxylase large chain (Q8MD78; by sequence model)
- Ananas comosus (Pineapple) (Ananas ananas): rbcL, Ribulose bisphosphate carboxylase large chain (P48683; by sequence model)
- Anemia mexicana (Mexican fern): rbcL, Ribulose bisphosphate carboxylase large chain (Q31674; by sequence model)
- Aneura mirabilis (Parasitic liverwort) (Cryptothallus mirabilis): rbcL, Ribulose bisphosphate carboxylase large chain (B0YPN8; by sequence model)
- Angiopteris evecta (Mule's foot fern) (Polypodium evectum): rbcL, Ribulose bisphosphate carboxylase large chain (Q31680; by sequence model)
- Angiopteris lygodiifolia (Turnip fern): rbcL, Ribulose bisphosphate carboxylase large chain (P28258; by sequence model)
- Anthocercis viscosa (Sticky tailflower): rbcL, Ribulose bisphosphate carboxylase large chain (Q31859; by sequence model)
- Anthoceros angustus (Hornwort) (Anthoceros formosae): rbcL, Ribulose bisphosphate carboxylase large chain (Q31795; by sequence model)
- Anthocleista grandiflora (Forest fever tree) (Anthocleista zambesiaca): rbcL, Ribulose bisphosphate carboxylase large chain (P36478; by sequence model)
- Anthospermum herbaceum: rbcL, Ribulose bisphosphate carboxylase large chain (Q31669; by sequence model)
- Antirhea lucida (Palo iloron) (Stenostomum lucidum): rbcL, Ribulose bisphosphate carboxylase large chain (Q31672; by sequence model)
- Antirrhinum majus (Garden snapdragon): rbcL, Ribulose bisphosphate carboxylase large chain (Q05554; by sequence model)
- Antithamnion sp. (Red alga): rbcL, Ribulose bisphosphate carboxylase large chain (P24624; by sequence model)
- Antrophyum reticulatum (Ox-tongue fern): rbcL, Ribulose bisphosphate carboxylase large chain (P43224)
- Aphelandra sinclairiana (Orange shrimp plant) (Panama Queen): rbcL, Ribulose bisphosphate carboxylase large chain (P28379; by sequence model)
- Apium graveolens (Celery): rbcL, Ribulose bisphosphate carboxylase large chain (P28380; by sequence model)
- Apocynum cannabinum (Hemp dogbane): rbcL, Ribulose bisphosphate carboxylase large chain (Q05984; by sequence model)
- Arabidopsis thaliana (Mouse-ear cress): rbcL, Ribulose bisphosphate carboxylase large chain (O03042; curator inference; PMID:29372894)
- Arabis hirsuta (Hairy rock-cress) (Turritis hirsuta): rbcL, Ribulose bisphosphate carboxylase large chain (A4QK26; by sequence model)
- Arenaria drummondii (Drummond sandwort): rbcL, Ribulose bisphosphate carboxylase large chain (P25827; by sequence model)
- Argyrochosma delicatula (Delicate cloak fern) (Notholaena delicatula): rbcL, Ribulose bisphosphate carboxylase large chain (Q32663; by sequence model)
- Aristea glauca: rbcL, Ribulose bisphosphate carboxylase large chain (P93890; by sequence model)
- Arthropteris beckleri (Fern) (Polypodium beckleri): rbcL, Ribulose bisphosphate carboxylase large chain (P43225)
- Asarum canadense (Wild ginger): rbcL, Ribulose bisphosphate carboxylase large chain (P36479; by sequence model)
- Asclepias exaltata (Poke milkweed): rbcL, Ribulose bisphosphate carboxylase large chain (P36480; by sequence model)
- Asperula laevigata (Smooth woodruff): rbcL, Ribulose bisphosphate carboxylase large chain (Q31809; by sequence model)
- Aspidistra elatior (Cast-iron plant) (Barroom plant): rbcL, Ribulose bisphosphate carboxylase large chain (P92445; by sequence model)
- Atriplex patula (Common orache): rbcL, Ribulose bisphosphate carboxylase large chain (P19160; by sequence model)
- Atriplex rosea (Red orache) (Tumbling saltweed): rbcL, Ribulose bisphosphate carboxylase large chain (P20455; by sequence model)
- Atropa belladonna (Belladonna) (Deadly nightshade): rbcL, Ribulose bisphosphate carboxylase large chain (Q8RU60; by sequence model)
- Aurantimonas manganoxydans (strain ATCC BAA-1229 / DSM 21871 / SI85-9A1): cbbL, Ribulose bisphosphate carboxylase large chain (Q48952; by sequence model)
- Avena sativa (Oat): rbcL, Ribulose bisphosphate carboxylase large chain (P48684; by sequence model)
- Averrhoa carambola (Star fruit): rbcL, Ribulose bisphosphate carboxylase large chain (Q9MTE7; by sequence model)
- Bambusa multiplex (Hedge bamboo) (Bambusa glaucescens): rbcL, Ribulose bisphosphate carboxylase large chain (P51994; by sequence model)
- Barbarea verna (Land cress) (Erysimum vernum): rbcL, Ribulose bisphosphate carboxylase large chain (A4QKB3; by sequence model)
- Barclaya longifolia (Orchid lily) (Hydrostemma longifolium): rbcL, Ribulose bisphosphate carboxylase large chain (Q05795)
- Barleria prionitis (Porcupine flower): rbcL, Ribulose bisphosphate carboxylase large chain (P28382; by sequence model)
- Barnadesia caryophylla (Xenophontia caryophylla): rbcL, Ribulose bisphosphate carboxylase large chain (P28381; by sequence model)
- Barnardia japonica (Chinese squill) (Scilla scilloides): rbcL, Ribulose bisphosphate carboxylase large chain (Q33162; by sequence model)
- Bartlettina sordida (Purple torch) (Eupatorium atrorubens): rbcL, Ribulose bisphosphate carboxylase large chain (Q37192; by sequence model)
- Basella alba (Malabar spinach) (Basella rubra): rbcL, Ribulose bisphosphate carboxylase large chain (P25828; by sequence model)
- Bauera rubioides (Dog rose): rbcL, Ribulose bisphosphate carboxylase large chain (Q31730; by sequence model)
- Bazzania trilobata (Greater whipwort) (Jungermannia trilobata): rbcL, Ribulose bisphosphate carboxylase large chain (P48685; by sequence model)
- Beaumontia grandiflora (Easter herald's trumpet): rbcL, Ribulose bisphosphate carboxylase large chain (O99001; by sequence model)
- Begonia metallica x Begonia sanguinea: rbcL, Ribulose bisphosphate carboxylase large chain (P28383; by sequence model)
- Bertiera breviflora: rbcL, Ribulose bisphosphate carboxylase large chain (Q31715; by sequence model)
- Berzelia lanuginosa (Buttonbush): rbcL, Ribulose bisphosphate carboxylase large chain (P36481; by sequence model)
- Betula nigra (River birch): rbcL, Ribulose bisphosphate carboxylase large chain (P28384; by sequence model)
- Betula papyrifera (Paper birch): rbcL, Ribulose bisphosphate carboxylase large chain (Q06022; by sequence model)
- Bigelowiella natans (Pedinomonas minutissima) (Chlorarachnion sp. (strain CCMP621)): rbcL, Ribulose bisphosphate carboxylase large chain (Q06J26; by sequence model)
- Bixa orellana (Lipstick tree): rbcL, Ribulose bisphosphate carboxylase large chain (O19872; by sequence model)
- Blechnopsis orientalis (Fish fern) (Blechnum orientale): rbcL, Ribulose bisphosphate carboxylase large chain (P43226)
- Borago officinalis (Bourrache) (Borage): rbcL, Ribulose bisphosphate carboxylase large chain (Q05985; by sequence model)
- Botrychium strictum (Fern) (Botrypus strictus): rbcL, Ribulose bisphosphate carboxylase large chain (P36477; by sequence model)
- Bouvardia ternifolia (Firecrackerbush) (Bouvardia glaberrima): rbcL, Ribulose bisphosphate carboxylase large chain (Q31886; by sequence model)
- Brachypodium distachyon (Purple false brome) (Trachynia distachya): rbcL, Ribulose bisphosphate carboxylase large chain (B3TN59; by sequence model)
- Bradyrhizobium sp. (strain BTAi1 / ATCC BAA-1182): cbbL1, Ribulose bisphosphate carboxylase large chain 1 (A5E993; by sequence model); cbbL2, Ribulose bisphosphate carboxylase large chain 2 (A5EF40; by sequence model); cbbL3, Ribulose bisphosphate carboxylase large chain 3 (A5EQ63; by sequence model)
- Bradyrhizobium sp. (strain ORS 278): cbbL1, Ribulose bisphosphate carboxylase large chain 1 (A4YNR1; by sequence model); cbbL2, Ribulose bisphosphate carboxylase large chain 2 (A4YQD3; by sequence model)
- Brasenia schreberi (Water shield): rbcL, Ribulose bisphosphate carboxylase large chain (Q05796)
- Brassica oleracea (Wild cabbage): rbcL, Ribulose bisphosphate carboxylase large chain (P48686; by sequence model)
- Brexia madagascariensis: rbcL, Ribulose bisphosphate carboxylase large chain (Q31738; by sequence model)
- Brownea coccinea (Rose of Venezuela): rbcL, Ribulose bisphosphate carboxylase large chain (P93988; by sequence model)
- Bryopsis maxima (Green alga): rbcL, Ribulose bisphosphate carboxylase large chain (P26958; by sequence model)
- Buddleja davidii (Butterfly bush): rbcL, Ribulose bisphosphate carboxylase large chain (P36482; by sequence model)
- Bursera inaguensis (Elaphrium inaguense): rbcL, Ribulose bisphosphate carboxylase large chain (P28385; by sequence model)
- Buxus microphylla (Littleleaf boxwood) (Japanese boxwood): rbcL, Ribulose bisphosphate carboxylase large chain (A6MM44; by sequence model)
- Buxus sempervirens (Common box) (Buxus colchica): rbcL, Ribulose bisphosphate carboxylase large chain (P31180)
- Byblis liniflora (Carnivorous plant): rbcL, Ribulose bisphosphate carboxylase large chain (P28386; by sequence model)
- Byrsonima crassifolia (Cajuil cimarron) (Malpighia crassifolia): rbcL, Ribulose bisphosphate carboxylase large chain (P28387; by sequence model)
- Cabomba caroliniana (Carolina fanwort): rbcL, Ribulose bisphosphate carboxylase large chain (Q05797)
- Cajanus cajan (Pigeon pea) (Cajanus indicus): rbcL, Ribulose bisphosphate carboxylase large chain (O63094; by sequence model)
- Calamus usitatus (Palm tree): rbcL, Ribulose bisphosphate carboxylase large chain (P25829; by sequence model)
- Callicarpa dichotoma (Purple beautyberry) (Porphyra dichotoma): rbcL, Ribulose bisphosphate carboxylase large chain (P36483; by sequence model)
- Callitriche heterophylla (Large water-starwort): rbcL, Ribulose bisphosphate carboxylase large chain (Q05986; by sequence model)
- Caltha palustris (Yellow marsh marigold): rbcL, Ribulose bisphosphate carboxylase large chain (P28388; by sequence model)
- Calycanthus floridus var. glaucus (Eastern sweetshrub) (Calycanthus fertilis var. ferax): rbcL, Ribulose bisphosphate carboxylase large chain (Q7YJW4; by sequence model)
- Calycophyllum candidissimum (Degame lemonwood tree) (Macrocnemum candidissimum): rbcL, Ribulose bisphosphate carboxylase large chain (Q31750; by sequence model)
- Camassia leichtlinii (Western quamash) (Chlorogalum leichtlinii): rbcL, Ribulose bisphosphate carboxylase large chain (Q95694; by sequence model)
- Camellia sinensis (Tea plant) (Thea sinensis): rbcL, Ribulose bisphosphate carboxylase large chain (P31181)
- Capsella bursa-pastoris (Shepherd's purse) (Thlaspi bursa-pastoris): rbcL, Ribulose bisphosphate carboxylase large chain (A4QKK0; by sequence model)
- Capsicum annuum (Capsicum pepper): rbcL, Ribulose bisphosphate carboxylase large chain (P27063)
- Capsicum baccatum (Peruvian pepper): rbcL, Ribulose bisphosphate carboxylase large chain (Q31951; by sequence model)
- Carica papaya (Papaya): rbcL, Ribulose bisphosphate carboxylase large chain (P48688; by sequence model)
- Carpinus caroliniana (American hornbeam): rbcL, Ribulose bisphosphate carboxylase large chain (Q06023; by sequence model)
- Carthamus tinctorius (Safflower): rbcL, Ribulose bisphosphate carboxylase large chain (P48689; by sequence model)
- Cassia fistula (Golden shower tree): rbcL, Ribulose bisphosphate carboxylase large chain (O20304; by sequence model)
- Castanea sativa (Sweet chestnut): rbcL, Ribulose bisphosphate carboxylase large chain (P48690; by sequence model)
- Casuarina equisetifolia (Beach she-oak) (Casuarina litorea): rbcL, Ribulose bisphosphate carboxylase large chain (P28389; by sequence model)
- Catesbaea spinosa: rbcL, Ribulose bisphosphate carboxylase large chain (Q33383; by sequence model)
- Cedrus atlantica (Atlas cedar) (Pinus atlantica): rbcL, Ribulose bisphosphate carboxylase large chain (Q9GGX6; by sequence model)
- Cedrus deodara (Deodar cedar) (Pinus deodara): rbcL, Ribulose bisphosphate carboxylase large chain (P26959; by sequence model)
- Cephalanthus occidentalis (Common buttonbush): rbcL, Ribulose bisphosphate carboxylase large chain (Q33323; by sequence model)
- Cephalotus follicularis (Albany pitcher plant): rbcL, Ribulose bisphosphate carboxylase large chain (P28390; by sequence model)
- Cerastium glomeratum (Sticky chickweed) (Mouse-eared chickweed): rbcL, Ribulose bisphosphate carboxylase large chain (P25830; by sequence model)
- Ceratopetalum gummiferum (New South Wales Christmas bush): rbcL, Ribulose bisphosphate carboxylase large chain (P28391; by sequence model)
- Ceratophyllum demersum (Rigid hornwort) (Coontail): rbcL, Ribulose bisphosphate carboxylase large chain (Q05798; by sequence model)
- Cercidiphyllum japonicum (Katsura tree): rbcL, Ribulose bisphosphate carboxylase large chain (Q05987; by sequence model)
- Cereibacter sphaeroides (strain ATCC 17023 / DSM 158 / JCM 6121 / CCUG 31486 / LMG 2827 / NBRC 12203 / NCIMB 8253 / ATH 2.4.1.) (Rhodobacter sphaeroides): cbbM, Ribulose bisphosphate carboxylase (Q3IX55; by sequence model); cbbL, Ribulose bisphosphate carboxylase large chain (Q3IYC2; by sequence model)
- Cereibacter sphaeroides (strain ATCC 17025 / ATH 2.4.3) (Rhodobacter sphaeroides): cbbL1, Ribulose bisphosphate carboxylase large chain 1 (A4WW35; by sequence model); cbbL2, Ribulose bisphosphate carboxylase large chain 2 (A4WZV1; by sequence model)
- Cereibacter sphaeroides (strain ATCC 17029 / ATH 2.4.9) (Rhodobacter sphaeroides): cbbL, Ribulose bisphosphate carboxylase large chain (A3PNX7; by sequence model); cbbM, Ribulose bisphosphate carboxylase (A3PRW6; by sequence model)
- Cereibacter sphaeroides (strain KD131 / KCTC 12085) (Rhodobacter sphaeroides): cbbL, Ribulose bisphosphate carboxylase large chain (B9KQ06; by sequence model); cbbM, Ribulose bisphosphate carboxylase (B9KTC8; by sequence model)
- Chaetosphaeridium globosum (Charophycean green alga) (Herposteiron globosum): rbcL, Ribulose bisphosphate carboxylase large chain (Q8SN66; by sequence model)
- Chara vulgaris (Common stonewort): rbcL, Ribulose bisphosphate carboxylase large chain (Q1ACK0; by sequence model)
- Cheiropleuria bicuspis (Fern) (Polypodium bicuspe): rbcL, Ribulose bisphosphate carboxylase large chain (P43227)
- Chiococca alba (West Indian milkberry) (Lonicera alba): rbcL, Ribulose bisphosphate carboxylase large chain (P36484; by sequence model)
- Chlamydomonas moewusii (Chlamydomonas eugametos): rbcL, Ribulose bisphosphate carboxylase large chain (P08211; by sequence model)
- Chlamydomonas reinhardtii (Chlamydomonas smithii): rbcL, Ribulose bisphosphate carboxylase large chain (P00877)
- Chloranthus spicatus (Chulantree) (Nigrina spicata): rbcL, Ribulose bisphosphate carboxylase large chain (A6MMD0; by sequence model)
- Chlorella vulgaris (Green alga): rbcL, Ribulose bisphosphate carboxylase large chain (P12466; by sequence model)
- Chlorokybus atmophyticus (Soil alga): rbcL, Ribulose bisphosphate carboxylase large chain (Q19V64; by sequence model)
- Chondrus crispus (Carrageen Irish moss) (Polymorpha crispa): rbcL, Ribulose bisphosphate carboxylase large chain (P48691)
- Chrysotila carterae (Marine alga) (Syracosphaera carterae): rbcL, Ribulose bisphosphate carboxylase large chain (Q08051; by sequence model)
- Cibotium barometz (Scythian lamb) (Polypodium barometz): rbcL, Ribulose bisphosphate carboxylase large chain (P43228; by sequence model)
- Cichorium intybus (Chicory): rbcL, Ribulose bisphosphate carboxylase large chain (P48693; by sequence model)
- Citrus sinensis (Sweet orange) (Citrus aurantium var. sinensis): rbcL, Ribulose bisphosphate carboxylase large chain (Q09MH0; by sequence model)
- Clarkia xantiana (Gunsight clarkia): rbcL, Ribulose bisphosphate carboxylase large chain (P28392; by sequence model)
- Clitoria ternatea (Butterfly pea): rbcL, Ribulose bisphosphate carboxylase large chain (O20346; by sequence model)
- Coffea arabica (Arabian coffee): rbcL, Ribulose bisphosphate carboxylase large chain (P48694; by sequence model)
- Coleochaete orbicularis (Charophycean green alga): rbcL, Ribulose bisphosphate carboxylase large chain (P48695; by sequence model)
- Coleonema pulchellum (Confetti bush): rbcL, Ribulose bisphosphate carboxylase large chain (Q07210; by sequence model)
- Colletia hystrix (Crucifixion thorn) (Colletia armata): rbcL, Ribulose bisphosphate carboxylase large chain (P31182)
- Combretum indicum (Rangoon creeper) (Quisqualis indica): rbcL, Ribulose bisphosphate carboxylase large chain (P28446; by sequence model)
- Convolvulus tricolor (Dwarf morning glory): rbcL, Ribulose bisphosphate carboxylase large chain (Q05988; by sequence model)
- Coriandrum sativum (Coriander) (Chinese parsley): rbcL, Ribulose bisphosphate carboxylase large chain (Q05579; by sequence model)
- Coriaria myrtifolia (Tanner's sumac): rbcL, Ribulose bisphosphate carboxylase large chain (P28394; by sequence model)
- Cornus alternifolia (Pagoda dogwood) (Swida alternifolia): rbcL, Ribulose bisphosphate carboxylase large chain (Q31948; by sequence model)
- Cornus canadensis (Bunchberry dogwood) (Chamaepericlymenum canadense): rbcL, Ribulose bisphosphate carboxylase large chain (P28393; by sequence model)
- Cornus florida (Flowering dogwood): rbcL, Ribulose bisphosphate carboxylase large chain (Q31983; by sequence model)
- Cornus kousa (Kousa dogwood) (Benthamidia kousa): rbcL, Ribulose bisphosphate carboxylase large chain (Q33369; by sequence model)
- Cornus obliqua (Silky dogwood) (Cornus amomum subsp. obliqua): rbcL, Ribulose bisphosphate carboxylase large chain (Q32040; by sequence model)
- Cornus oblonga: rbcL, Ribulose bisphosphate carboxylase large chain (Q32041; by sequence model)
- Cornus officinalis (Japanese cornel): rbcL, Ribulose bisphosphate carboxylase large chain (Q32042; by sequence model)
- Corylus cornuta (Beaked hazel) (Corylus rostrata): rbcL, Ribulose bisphosphate carboxylase large chain (Q06024; by sequence model)
- Corynocarpus laevigatus (New Zealand laurel): rbcL, Ribulose bisphosphate carboxylase large chain (P31183; by sequence model)
- Couroupita guianensis (Cannonball tree): rbcL, Ribulose bisphosphate carboxylase large chain (O98883; by sequence model)
- Crassula rupestris subsp. marnieriana (Pygmyweed) (Crassula marnierana): rbcL, Ribulose bisphosphate carboxylase large chain (P28395; by sequence model)
- Crocosphaera subtropica (strain ATCC 51142 / BH68) (Cyanothece sp. (strain ATCC 51142)): cbbL, Ribulose bisphosphate carboxylase large chain (B1WXH3; by sequence model)
- Crucianella angustifolia (Narrow-leaved crosswort): rbcL, Ribulose bisphosphate carboxylase large chain (Q31946; by sequence model)
- Cruciata glabra (Slender crosswort) (Valantia glabra): rbcL, Ribulose bisphosphate carboxylase large chain (Q31992; by sequence model)
- Crucihimalaya wallichii (Rock-cress) (Arabidopsis campestris): rbcL, Ribulose bisphosphate carboxylase large chain (A4QKT9; by sequence model)
- Cryptomeria japonica (Japanese cedar) (Cupressus japonica): rbcL, Ribulose bisphosphate carboxylase large chain (P48696; by sequence model)
- Cucumis sativus (Cucumber): rbcL, Ribulose bisphosphate carboxylase large chain (P27064)
- Cucurbita pepo (Vegetable marrow) (Summer squash): rbcL, Ribulose bisphosphate carboxylase large chain (P48697; by sequence model)
- Cunninghamia lanceolata (China fir) (Pinus lanceolata): rbcL, Ribulose bisphosphate carboxylase large chain (Q32026; by sequence model)
- Cupriavidus metallidurans (strain ATCC 43123 / DSM 2839 / NBRC 102507 / CH34) (Ralstonia metallidurans): cbbL, Ribulose bisphosphate carboxylase large chain (Q1LN92; by sequence model)
- Cupriavidus necator (Alcaligenes eutrophus) (Ralstonia eutropha): cbbL1, Ribulose bisphosphate carboxylase large chain, chromosomal (P0C2C2)
- Cupriavidus necator (strain ATCC 17699 / DSM 428 / KCTC 22496 / NCIMB 10442 / H16 / Stanier 337) (Ralstonia eutropha): cbbL2, Ribulose bisphosphate carboxylase large chain, plasmid (P42721); cbbL1, Ribulose bisphosphate carboxylase large chain, chromosomal (Q0K1E0)
- Cupriavidus taiwanensis (strain DSM 17343 / BCRC 17206 / CCUG 44338 / CIP 107171 / LMG 19424 / R1) (Ralstonia taiwanensis (strain LMG 19424)): cbbL, Ribulose bisphosphate carboxylase large chain (B3RBL8; by sequence model)
- Cuscuta exaltata (Tall dodder): rbcL, Ribulose bisphosphate carboxylase large chain (A8W3D6; by sequence model)
- Cuscuta gronovii (Common dodder) (Epithymum gronovii): rbcL, Ribulose bisphosphate carboxylase large chain (A7M906; by sequence model)
- Cuscuta obtusiflora (Peruvian dodder): rbcL, Ribulose bisphosphate carboxylase large chain (A8W3J2; by sequence model)
- Cuscuta reflexa (Southern Asian dodder): rbcL, Ribulose bisphosphate carboxylase large chain (P30401)
- Cuscuta sandwichiana (Hawaiian dodder) (Grammica sandwichiana): rbcL, Ribulose bisphosphate carboxylase large chain (Q49CC1; by sequence model)
- Cyanidioschyzon merolae (strain NIES-3377 / 10D) (Unicellular red alga): rbcL, Ribulose bisphosphate carboxylase large chain (Q85G81; by sequence model)
- Cyanidium caldarium (Red alga): rbcL, Ribulose bisphosphate carboxylase large chain (P37393; by sequence model)
- Cyanophora paradoxa: rbcL, Ribulose bisphosphate carboxylase large chain (P24312; by sequence model)
- Cyanothece sp. (strain PCC 7425 / ATCC 29141): cbbL, Ribulose bisphosphate carboxylase large chain (B8HQS5; by sequence model)
- Cycas taitungensis (Prince sago) (Cycas taiwaniana): rbcL, Ribulose bisphosphate carboxylase large chain (A6H5I5; by sequence model)
- Cylindrotheca sp. (strain N1) (Marine diatom): rbcL, Ribulose bisphosphate carboxylase large chain (P24673; by sequence model)
- Cyrilla racemiflora (Swamp titi): rbcL, Ribulose bisphosphate carboxylase large chain (P28396; by sequence model)
- Daphniphyllum sp: rbcL, Ribulose bisphosphate carboxylase large chain (P28397; by sequence model)
- Darlingtonia californica (California pitcher plant) (Chrysamphora californica): rbcL, Ribulose bisphosphate carboxylase large chain (P28398; by sequence model)
- Datura stramonium (Jimsonweed) (Common thornapple): rbcL, Ribulose bisphosphate carboxylase large chain (P48698; by sequence model)
- Daucus carota (Wild carrot): rbcL, Ribulose bisphosphate carboxylase large chain (Q0G9V4; by sequence model)
